Organism: Homo sapiens
Source: CORUM
Cell line: HEK 293 cells
Purification: tandem affinity purification
Reference: PMID 17215244

Subunits (2):
- CTNND1 (catenin delta 1): Catenin delta-1
- MTNR1B (melatonin receptor 1B): Melatonin receptor type 1B

Complex: CTNND1-MTNR1B complex
Functions: G protein-coupled receptor signaling pathway
